Relations of Homo sapiens RAPH1 in Comparative Toxicogenomics Database, through Pathway Commons
Gene-to-gene relations here were derived automatically, often by joining two papers through a shared chemical. They need not mean that one gene acts on the other.

RAPH1 has its expression controlled by RGS2 [PMID 34170685].
RAPH1 has its state changed by AQP7 [PMID 11972053, 32406909]; AQP9 [PMID 11972053, 19341753, 32406909]; AS3MT [PMID 28537708, 32406909]; CTSL [PMID 23968587, 32406909]; GSTO1 [PMID 16930657, 32406909]; PNP [PMID 12928150, 19248796, 32406909]; SLCO1B1 [PMID 16479312, 32406909].
RAPH1 is affected by Arsenic Trioxide [PMID 20458559]; Copper [PMID 20971185]; Resveratrol [PMID 26667767]; aflatoxin B1 [PMID 19770486, 22100608, 27153756]; all-trans-retinoic acid [PMID 33167477]; arsenite(3-) [PMID 32406909]; benzo[a]pyrene [PMID 19770486, 26238291]; benzo[a]pyrene diol epoxide I [PMID 19150397]; bortezomib [PMID 20977926]; cadmium atom [PMID 35301059]; caffeine [PMID 35688186]; calcitriol [PMID 21592394]; cannabidiol [PMID 27714895]; copper(II) sulfate [PMID 19549813]; coumarin [PMID 35688186]; cyclosporin A [PMID 20106945, 25562108]; dicrotophos [PMID 28302478]; disodium selenite [PMID 18175754]; folic acid [PMID 21867686, 25629700]; indometacin [PMID 16984733]; iron dichloride [PMID 35984750]; leflunomide [PMID 28988120]; lipopolysaccharide [PMID 26667767]; paracetamol [PMID 22230336, 29067470, 33387578]; quercetin [PMID 21632981].
RAPH1 is affected by silicon dioxide [PMID 25895662]; sodium arsenite [PMID 29319823]; testosterone [PMID 21592394]; urethane [PMID 28818685]; valproic acid [PMID 25979313].
RAPH1 is in a complex with G3BP1.